CFHR5: pathway-derived functional interactions
Reactome functional interaction network. Organism: Homo sapiens.

CFHR5 is functionally linked, without direction, to [same complex, shared input] C3.